hypoxia and p53 in the cardiovascular system

Organism: Homo sapiens
Source: BioCarta (as imported by the Pathway Interaction Database) p53hypoxiapathway

Steps (the source gives no order; links and order are inferred where one step's product is used by another):

Step 1
Reaction: ATM → ATM {active}
Activated by: the process response to radiation
Followed by: step 2

Step 2
Reaction: p53 (TP53) → p53 (TP53) {active}
Enzyme or catalyst: CK-1 | ATM {active}
Activated by: the process response to radiation
Where:
  CK-1 = any of CK-1-alpha, CK-1-delta
Followed by: step 3

Step 3: Complex assembly
Reaction: I-kappa-B-beta (NFKBIB) + p53 (TP53) {active} → p53/I-kappa-B-beta [cytoplasm]
Activated by: the process response to radiation
Where:
  p53/I-kappa-B-beta = complex of I-kappa-B-beta (NFKBIB), p53 (TP53) {active}
Followed by: step 5, step 4

Step 4
Reaction: mSin3A (HIC1) + p53/I-kappa-B-beta [cytoplasm] → I-kappa-B-beta (NFKBIB) + p53/mSin3A [cytoplasm]
Activated by: the process response to hypoxia
Where:
  p53/mSin3A = complex of mSin3A (HIC1), p53 (TP53)
Followed by: step 17, step 3

Step 5: Complex assembly
Reaction: p53/I-kappa-B-beta [cytoplasm] → p53 (TP53) {active} [nucleus]
Activated by: the process response to radiation
Followed by: step 10, step 6

Step 6: Gene expression
Product: MDM2
Activated by: the process response to radiation | p53 (TP53) {active} [nucleus]
Followed by: step 7

Step 7
Reaction: MDM2 → MDM2 {active}
Enzyme or catalyst: AKT (AKT1)
Followed by: step 9, step 8

Step 8: Complex assembly
Reaction: ubiquitin + E2 (UBE2A) + p53 (TP53) → ubiquitin/p53/E2
Enzyme or catalyst: MDM2 {active}
Negative regulators: HSP70 (HSPA1A) | HSP90 (HSP90AA1) | HSP40 (DNAJB1P1)
Where:
  ubiquitin/p53/E2 = complex of E2 (UBE2A), ubiquitin, p53 (TP53)
Followed by: step 9

Step 9: Complex assembly
Reaction: HIF-1-alpha (HIF1A) {active} + ubiquitin/p53/E2 → ubiquitin/p53/E2/HIF-1-alpha
Enzyme or catalyst: MDM2 {active}
Where:
  ubiquitin/p53/E2/HIF-1-alpha = complex of HIF-1-alpha (HIF1A) {active}, E2 (UBE2A), ubiquitin, p53 (TP53)

Step 10: Complex assembly
Reaction: p53 (TP53) {active} [nucleus] + TFIID/RPA/JNK/p300 → TFIID/RPA/JNK/p300/p53 [nucleus]
Activated by: the process DNA damage
Where:
  TFIID/RPA/JNK/p300 = complex of JNK (MAPK8), p300 (EP300), RPA (RPA1), TFIID (TAF1)
  TFIID/RPA/JNK/p300/p53 = complex of JNK (MAPK8), RPA (RPA1), p300 (EP300), p53 (TP53) {active}, TFIID (TAF1)
Followed by: step 11, step 12, step 13, step 14, step 15, step 16

Step 11: Gene expression
Product: Mdr1b (ABCB1)
Activated by: the process DNA damage | TFIID/RPA/JNK/p300/p53 [nucleus]

Step 12: Gene expression
Product: GADD45A
Activated by: the process DNA damage | TFIID/RPA/JNK/p300/p53 [nucleus]

Step 13: Gene expression
Product: p21 (CDKN1A)
Activated by: the process DNA damage | TFIID/RPA/JNK/p300/p53 [nucleus]

Step 14: Gene expression
Product: IGFBP3
Activated by: the process DNA damage | TFIID/RPA/JNK/p300/p53 [nucleus]

Step 15: Gene expression
Product: BAX
Activated by: the process DNA damage | TFIID/RPA/JNK/p300/p53 [nucleus]

Step 16: Gene expression
Product: FHL2
Activated by: the process DNA damage | TFIID/RPA/JNK/p300/p53 [nucleus]

Step 17: Transport
Reaction: p53/mSin3A [cytoplasm] → p53/mSin3A [nucleus]
Activated by: the process response to hypoxia

Step 18
Reaction: AKT (AKT1) → AKT (AKT1) {inactive}
Activated by: the process response to hypoxia

Members (21): ABCB1, AKT1, ATM, BAX, CDKN1A, DNAJB1P1, EP300, FHL2, GADD45A, HIC1, HIF1A, HSP90AA1, HSPA1A, IGFBP3, MAPK8, MDM2, NFKBIB, RPA1, TAF1, TP53, UBE2A